Pathway: L-histidine degradation into L-glutamate
Organism: Nematostella vectensis (Starlet sea anemone)

Class: Amino-acid degradation

Sub-pathway: N-formimidoyl-L-glutamate from L-histidine
Step 3 of 3: Probable imidazolonepropionase, gene amdhd1, UniProt A7RX26, EC 3.5.2.7
  4-imidazolone-5-propanoate + H2O = N-formimidoyl-L-glutamate [RHEA:23660]
  Cofactors: Zn(2+), Fe(3+)
